Organism: Homo sapiens
Source: DisGeNet, disease

Members (8):
- CACNA1A, CACNA1H, CACNA2D2, EFHC1, GABRB3, GABRG2, JRK, KCNK9

Category: Absence Epilepsy